Urea degradation in Rhodopseudomonas palustris (strain BisA53)

Class: Nitrogen metabolism

Sub-pathway: CO(2) and NH(3) from urea (urease route)
Step 1 of 1: Urease subunit gamma, gene ureA (RPE_3735), UniProt Q07K70, EC 3.5.1.5
  urea + 2 H2O + H(+) = hydrogencarbonate + 2 NH4(+) [RHEA:20557]
  Location: Cytoplasm
  Evidence for the pathway: by sequence model
Step 1 of 1: Urease subunit beta, gene ureB (RPE_3734), UniProt Q07K71, EC 3.5.1.5
  urea + 2 H2O + H(+) = hydrogencarbonate + 2 NH4(+) [RHEA:20557]
  Location: Cytoplasm
  Evidence for the pathway: by sequence model
Step 1 of 1: Urease subunit alpha, gene ureC (RPE_3732), UniProt Q07K73, EC 3.5.1.5
  urea + 2 H2O + H(+) = hydrogencarbonate + 2 NH4(+) [RHEA:20557]
  Cofactors: Ni cation
  Location: Cytoplasm
  Evidence for the pathway: by sequence model
